Organism: Homo sapiens
Source: CORUM
Cell line: plasma, fibrinogen-deficient
Purification: molecular sieving
Reference: PMID 7678252

Subunits (3):
- F2 (coagulation factor II, thrombin): Prothrombin
- SERPINC1 (serpin family C member 1): Antithrombin-III
- VTN (vitronectin): Vitronectin

Complex: F2-SERPINC1-VTN complex
Synonyms: VTN-TAT complex; Vitronectin-thrombin-antithrombin III complex
Functions: blood coagulation
